Protein: Clcn3 (Cl-/H+ antiporter 3)
Species: Rattus norvegicus
Database: PhosphoSitePlus regulatory sites
Protein type: Channel, chloride; Membrane protein, integral; Membrane protein, multi-pass; Transporter; Transporter, ion channel; Vesicle
UniProt: P51792-2

Modified sites with a known effect (2):
- Y284 phosphorylation: FSLEEVSyYFPLKTL | domain Voltage_CLC | function: activity, induced; molecular association, regulation | process: apoptosis, inhibited; signaling pathway regulation | protein binding: ITGB3 (induced) | note: channel activation; Integrin  ?3/Src/ClC-3 | PMID 23536605; 24611720; 25537517
- T532 phosphorylation: LGGVTRMtVSLVVIV | domain Voltage_CLC | process: cell motility, induced | note: AngII-induced Cl- current and VSMC migration, AngII-induced hypertensive vascular remodeling | PMID 26562480
